Pathway figure: Involvement of p53 in activation of interferon genes, of interferon-stimulated genes, and in feedback loops regulating these processes
Paper: The Wheel of p53 Helps to Drive the Immune System. Barbara Łasut-Szyszka, et al. Int J Mol Sci. 2023 Apr;24(8). PMC10143509, F3
Candidate Homo sapiens genes, from OCR of the figure and alias matching: JAK1, STAT1, TYK2, STAT2, SMPDL3B, INPP5D, MAVS, IFIT3, CGAS, IRF3, IRF7, GLIPR2, IRF5, JAK2, SOCS1, IRF9, IFIH1, MX1, ISG15, IFIT2, IFIT1, PARP10

Caption: The involvement of p53 in activation of interferon genes, of interferon-stimulated genes, and in feedback loops regulating these processes. Red arrows mark the genes positively regulated by p53. ISRE—interferon-stimulated response element, a DNA sequence that confers responsiveness to type I interferons. GAS—interferon-gamma-activated site, a DNA sequence element through which interferon gamma can activate transcription. For clarity, the signaling from toll-like receptors is oversimplified, e.g., some of them are localized in the cell membrane, whereas others are localized in the endosome membrane. The exact localization of GLIPR2 in this signaling pathway is not known. STING protein can also recognize foreign DNA in the cell nucleus. The entry method of viruses into cells is also only schematically represented. Adapted from “Interferon Pathway”, by BioRender.com (2023). Retrieved from https://app.biorender.com/biorender-templates accessed on 14 February 2023.
